Ptprc (MGI:MGI:97810)
Organism: Mus musculus
Type: Gene Ontology causal activity model

Annotated activities:
- Ptprc has heparan sulfate proteoglycan binding [direct assay: PMID 8043862]
- Ptprc has heparin binding [direct assay: PMID 8043862]
- Ptprc acts causally upstream of or within negative regulation of protein autophosphorylation (input Fyn) [mutant phenotype: PMID 8175795]
- Ptprc acts causally upstream of or within positive regulation of B cell proliferation [mutant phenotype: PMID 8566034, PMID 9015183]
- Ptprc acts causally upstream of or within B cell receptor signaling pathway (occurs in B cell) [mutant phenotype: PMID 7499277]
- Ptprc acts causally upstream of or within positive regulation of MAPK cascade [mutant phenotype: PMID 9254656]
- Ptprc acts causally upstream of or within negative thymic T cell selection [mutant phenotype: PMID 8666928]
- Ptprc acts causally upstream of or within negative regulation of peptidyl-tyrosine phosphorylation [mutant phenotype: PMID 7499277, PMID 8175795]
- Ptprc acts causally upstream of or within positive regulation of T cell mediated cytotoxicity [mutant phenotype: PMID 6233370]
- Ptprc acts causally upstream of or within positive regulation of humoral immune response mediated by circulating immunoglobulin [mutant phenotype: PMID 8566034]
- Ptprc acts causally upstream of or within positive regulation of extrinsic apoptotic signaling pathway [mutant phenotype: PMID 8666928]
- Ptprc acts causally upstream of or within B cell differentiation [mutant phenotype: PMID 12902479]
- Ptprc acts causally upstream of or within positive thymic T cell selection [mutant phenotype: PMID 8666928]
- Ptprc acts causally upstream of or within regulation of extrinsic apoptotic signaling pathway [mutant phenotype: PMID 7743522]
- Ptprc acts causally upstream of or within positive regulation of isotype switching to IgG isotypes [mutant phenotype: PMID 9015183]
- Ptprc acts causally upstream of or within leukocyte cell-cell adhesion [mutant phenotype: PMID 7743522]
- Ptprc acts causally upstream of or within positive regulation of gamma-delta T cell differentiation [mutant phenotype: PMID 7807014]
- Ptprc acts causally upstream of or within B cell differentiation (results in acquisition of features of B cell) [mutant phenotype: PMID 9254656]
- Ptprc acts causally upstream of or within regulation of humoral immune response mediated by circulating immunoglobulin [mutant phenotype: PMID 9015183]
- Ptprc acts causally upstream of or within heterotypic cell-cell adhesion [mutant phenotype: PMID 7743522]
- Ptprc acts causally upstream of or within defense response to virus [direct assay: PMID 17277142]
- Ptprc acts causally upstream of or within positive regulation of T cell differentiation [mutant phenotype: PMID 8666928]
- Ptprc acts causally upstream of or within T cell proliferation [mutant phenotype: PMID 12902479]
- Ptprc acts causally upstream of or within positive regulation of MAP kinase activity (occurs in B cell) [mutant phenotype: PMID 9254656]
- Ptprc acts causally upstream of or within negative regulation of protein autophosphorylation [mutant phenotype: PMID 7499277, PMID 8175795]
- Ptprc acts causally upstream of or within B cell receptor signaling pathway [mutant phenotype: PMID 9254656]
- Ptprc acts causally upstream of or within positive regulation of alpha-beta T cell proliferation [mutant phenotype: PMID 7751624]
- Ptprc acts causally upstream of or within positive regulation of T cell mediated immunity [mutant phenotype: PMID 8566034]
- Ptprc has protein binding; input Prkcsh [physical interaction: PMID 9148925]
- Ptprc has protein binding; input Ganab [physical interaction: PMID 9148925]
- Ptprc has protein tyrosine phosphatase activity [direct assay: PMID 7743522]
- Ptprc has protein tyrosine phosphatase activity; occurs in myeloid dendritic cell [direct assay: PMID 8566025]
- Ptprc has protein tyrosine phosphatase activity; input Lyn; occurs in B cell [direct assay: PMID 25074919]
Other statements:
- PR:000050324 (located in external side of plasma membrane (part of B cell)) [direct assay: PMID 8566025]
- PR:000050324 (located in external side of plasma membrane (part of myeloid dendritic cell)) [direct assay: PMID 8566025]
- Ptprc (located in cell periphery) [direct assay: PMID 22072979]
- Ptprc (located in cell surface (part of thymocyte)) [direct assay: PMID 15599401]
- Ptprc (located in external side of plasma membrane (part of B cell)) [direct assay: PMID 6610701]
- Ptprc (located in external side of plasma membrane (part of B cell; part of bone marrow)) [direct assay: PMID 7477353]
- Ptprc (located in external side of plasma membrane (part of B cell; part of liver)) [direct assay: PMID 8788039]
- Ptprc (located in external side of plasma membrane (part of B cell; part of spleen)) [direct assay: PMID 7477353]
- Ptprc (located in external side of plasma membrane (part of B cell; part of spleen)) [direct assay: PMID 7630421]
- Ptprc (located in external side of plasma membrane (part of T cell)) [direct assay: PMID 61878]
- Ptprc (located in external side of plasma membrane (part of T cell)) [direct assay: PMID 7589135]
- Ptprc (located in external side of plasma membrane (part of blood cell; part of blood)) [direct assay: PMID 10943842]
- Ptprc (located in external side of plasma membrane (part of bone marrow)) [direct assay: PMID 15845452]
- Ptprc (located in external side of plasma membrane (part of bone marrow; part of B cell)) [direct assay: PMID 7477352]
- Ptprc (located in external side of plasma membrane (part of bone marrow; part of myeloid cell)) [direct assay: PMID 15795238]
- Ptprc (located in external side of plasma membrane (part of femur)) [direct assay: PMID 15909309]
- Ptprc (located in external side of plasma membrane (part of hematopoietic stem cell)) [direct assay: PMID 20660734]
- Ptprc (located in external side of plasma membrane (part of leukocyte)) [direct assay: PMID 20709950]
- Ptprc (located in external side of plasma membrane (part of lymphocyte)) [direct assay: PMID 8666928]
- Ptprc (located in external side of plasma membrane (part of myeloid cell)) [direct assay: PMID 20660734]
- Ptprc (located in external side of plasma membrane (part of myeloid lineage restricted progenitor cell)) [direct assay: PMID 8043862]
- Ptprc (located in external side of plasma membrane (part of peritoneal cavity; part of B cell)) [direct assay: PMID 7477353]
- Ptprc (located in external side of plasma membrane) [direct assay: PMID 19015308]
- Ptprc (located in plasma membrane (part of T cell)) [direct assay: PMID 15128768]